Reaction: (S)-2-hydroxy-2-phenylacetate,tetrahydrobiopterin:oxygen oxidoreductase (4-hydroxylating)
KEGG reaction R03794

## Equation
(S)-Mandelate + Tetrahydropteridine + Oxygen <=> (S)-4-Hydroxymandelate + 4a-Hydroxy-5,6,7,8-tetrahydropteridine

## Compounds
- Oxygen (C00007, O2)
- (S)-Mandelate (C01984, C8H8O3)
- (S)-4-Hydroxymandelate (C03198, C8H8O4)
- Tetrahydropteridine (C05650, C6H8N4)
- 4a-Hydroxy-5,6,7,8-tetrahydropteridine (C22239, C6H10N4O)

## Substrate-product pairs
- (S)-Mandelate / (S)-4-Hydroxymandelate (RC00490)

## Pathways
- Aminobenzoate degradation (map00627)
- Microbial metabolism in diverse environments (map01120)

## Enzymes
- mandelate 4-monooxygenase (EC 1.14.16.6)

## Cross-references
- RHEA: 21719
